An enzyme

Reaction
R-CN + 2 H2O = R-COOH + NH3

Reactions in KEGG
Nitrile + 2 H2O <=> Carboxylate + Ammonia (R00540)
Acrylonitrile + 2 H2O <=> Acrylic acid + Ammonia (R05358)

Substrates
R-CN; H2O

Products
R-COOH; NH3

Pathways
Styrene degradation (map00643)
Microbial metabolism in diverse environments (map01120)

This enzyme is aliphatic nitrilase.
EC 3.5.5.7
Class: Hydrolases > Acting on carbon-nitrogen bonds, other than peptide bonds > In nitriles
Systematic name: aliphatic nitrile aminohydrolase

Comment
Preferentially hydrolyses aliphatic nitriles, some of which are apparently not substrates for other known nitrilases (EC 3.5.5.1). Substrates include crotononitrile, acrylonitrile and glutaronitrile.

Orthologs
aliphatic nitrilase (K01502)

History
EC 3.5.5.7 created 1999

References
Kobayashi M et al. Primary structure of an aliphatic nitrile-degrading enzyme, aliphatic nitrilase, from Rhodococcus rhodochrous K22 and expression of its gene and identification of its active site residue. Biochemistry 31:9000-7 (1992) PMID:1390687
Pace HC and Brenner C. The nitrilase superfamily: classification, structure and function. Genome Biol 2:REVIEWS0001 (2001) PMID:11380987
